A compound

[Properties]
- Formula: C16H20N2O3
- Exact mass: 288.1474
- Mol weight: 288.3416

Name of this compound: Methyl 2-(4-isopropyl-4-methyl-5-oxo-2-imidazolin-2-yl)-p-toluate
KEGG compound C11494

[Cross-references]
- PubChem: 13664
- ChEBI: 6849
- NIKKAJI: J634.688J
